A glycan

[Properties]
Mass: 707.6
Composition: (Gal)2 (Glc)1 (GlcNAc)1

This glycan is Lc4.
KEGG glycan G00395
Also called: r-Lactotetraose-HSA; Lacto-N-tetraose; LNT; (Gal)2 (Glc)1 (GlcNAc)1

[Comment]
Same as: C06371

[References]
Wang WT and Zopf D. Liquid ion-exchange chromatography under pressure of milk oligosaccharides using a pulsed amperometric detector. Carbohydr Res 189:1-11 (1989) PMID:2776132
Viseux N et al. Structural analysis of permethylated oligosaccharides by electrospray tandem mass spectrometry. Anal Chem 69:3193-8 (1997) PMID:9271064
Chaturvedi P et al. Fucosylated human milk oligosaccharides vary between individuals and over the course of lactation. Glycobiology 11:365-72 (2001) PMID:11425797
Murata T et al. Kinetic studies on endo-beta-galactosidase by a novel colorimetric assay and synthesis of N-acetyllactosamine-repeating oligosaccharide beta-glycosides using its transglycosylation activity. Eur J Biochem 270:3709-19 (2003) PMID:12950254
Donald AS and Feeney J. Separation of human milk oligosaccharides by recycling chromatography. First isolation of lacto-N-neo-difucohexaose II and 3'-Galactosyllactose from this source. Carbohydr Res 178:79-91 (1988) PMID:3274083
Kobata A. The third chains of living organisms--a trail of glycobiology that started from the third floor of building 4 in NIH. Arch Biochem Biophys 426:107-21 (2004) PMID:15158661
